Organism: Homo sapiens

Regulation collected from pathway and interaction resources:
- ATM (Serine-protein kinase ATM) acts on [this gene product] [SPIKE; PMID 17525332]
- BIRC6+RPS27A complex activates [this gene product] [SIGNOR; PMID 34199813]
- BIRC6+UBA52 complex activates [this gene product] [SIGNOR; PMID 34199813]
- BIRC6+UBB complex activates [this gene product] [SIGNOR; PMID 34199813]
- BIRC6+UBC complex activates [this gene product] [SIGNOR; PMID 34199813]
- RPS27A+UBE2A complex activates [this gene product] [SIGNOR; PMID 34199813]
- RPS27A+UBE2B complex activates [this gene product] [SIGNOR; PMID 34199813]
- RPS27A+UBE2C complex activates [this gene product] [SIGNOR; PMID 34199813]
- RPS27A+UBE2D1 complex activates [this gene product] [SIGNOR; PMID 34199813]
- RPS27A+UBE2D2 complex activates [this gene product] [SIGNOR; PMID 34199813]
- RPS27A+UBE2D3 complex activates [this gene product] [SIGNOR; PMID 34199813]
- RPS27A+UBE2D4 complex activates [this gene product] [SIGNOR; PMID 34199813]
- RPS27A+UBE2E1 complex activates [this gene product] [SIGNOR; PMID 34199813]
- RPS27A+UBE2E2 complex activates [this gene product] [SIGNOR; PMID 34199813]
- RPS27A+UBE2E3 complex activates [this gene product] [SIGNOR; PMID 34199813]
- RPS27A+UBE2G1 complex activates [this gene product] [SIGNOR; PMID 34199813]
- RPS27A+UBE2G2 complex activates [this gene product] [SIGNOR; PMID 34199813]
- RPS27A+UBE2H complex activates [this gene product] [SIGNOR; PMID 34199813]
- RPS27A+UBE2I complex activates [this gene product] [SIGNOR; PMID 34199813]
- RPS27A+UBE2J1 complex activates [this gene product] [SIGNOR; PMID 34199813]
- RPS27A+UBE2J2 complex activates [this gene product] [SIGNOR; PMID 34199813]
- RPS27A+UBE2K complex activates [this gene product] [SIGNOR; PMID 34199813]
- RPS27A+UBE2L3 complex activates [this gene product] [SIGNOR; PMID 34199813]
- RPS27A+UBE2L5 complex activates [this gene product] [SIGNOR; PMID 34199813]
- RPS27A+UBE2L6 complex activates [this gene product] [SIGNOR; PMID 34199813]
- RPS27A+UBE2M complex activates [this gene product] [SIGNOR; PMID 34199813]
- RPS27A+UBE2N complex activates [this gene product] [SIGNOR; PMID 34199813]
- RPS27A+UBE2NL complex activates [this gene product] [SIGNOR; PMID 34199813]
- RPS27A+UBE2Q1 complex activates [this gene product] [SIGNOR; PMID 34199813]
- RPS27A+UBE2Q2 complex activates [this gene product] [SIGNOR; PMID 34199813]
- RPS27A+UBE2R2 complex activates [this gene product] [SIGNOR; PMID 34199813]
- RPS27A+UBE2S complex activates [this gene product] [SIGNOR; PMID 34199813]
- RPS27A+UBE2T complex activates [this gene product] [SIGNOR; PMID 34199813]
- RPS27A+UBE2U complex activates [this gene product] [SIGNOR; PMID 34199813]
- RPS27A+UBE2V1 complex activates [this gene product] [SIGNOR; PMID 34199813]
- RPS27A+UBE2V2 complex activates [this gene product] [SIGNOR; PMID 34199813]
- RPS27A+UBE2W complex activates [this gene product] [SIGNOR; PMID 34199813]
- RPS27A+UBE2Z complex activates [this gene product] [SIGNOR; PMID 34199813]
- UBA52+UBE2A complex activates [this gene product] [SIGNOR; PMID 34199813]
- UBA52+UBE2B complex activates [this gene product] [SIGNOR; PMID 34199813]
- UBA52+UBE2C complex activates [this gene product] [SIGNOR; PMID 34199813]
- UBA52+UBE2D1 complex activates [this gene product] [SIGNOR; PMID 34199813]
- UBA52+UBE2D2 complex activates [this gene product] [SIGNOR; PMID 34199813]
- UBA52+UBE2D3 complex activates [this gene product] [SIGNOR; PMID 34199813]
- UBA52+UBE2D4 complex activates [this gene product] [SIGNOR; PMID 34199813]
- UBA52+UBE2E1 complex activates [this gene product] [SIGNOR; PMID 34199813]
- UBA52+UBE2E2 complex activates [this gene product] [SIGNOR; PMID 34199813]
- UBA52+UBE2E3 complex activates [this gene product] [SIGNOR; PMID 34199813]
- UBA52+UBE2G1 complex activates [this gene product] [SIGNOR; PMID 34199813]
- UBA52+UBE2G2 complex activates [this gene product] [SIGNOR; PMID 34199813]
- UBA52+UBE2H complex activates [this gene product] [SIGNOR; PMID 34199813]
- UBA52+UBE2I complex activates [this gene product] [SIGNOR; PMID 34199813]
- UBA52+UBE2J1 complex activates [this gene product] [SIGNOR; PMID 34199813]
- UBA52+UBE2J2 complex activates [this gene product] [SIGNOR; PMID 34199813]
- UBA52+UBE2K complex activates [this gene product] [SIGNOR; PMID 34199813]
- UBA52+UBE2L3 complex activates [this gene product] [SIGNOR; PMID 34199813]
- UBA52+UBE2L5 complex activates [this gene product] [SIGNOR; PMID 34199813]
- UBA52+UBE2L6 complex activates [this gene product] [SIGNOR; PMID 34199813]
- UBA52+UBE2M complex activates [this gene product] [SIGNOR; PMID 34199813]
- UBA52+UBE2N complex activates [this gene product] [SIGNOR; PMID 34199813]
- UBA52+UBE2NL complex activates [this gene product] [SIGNOR; PMID 34199813]
- UBA52+UBE2Q1 complex activates [this gene product] [SIGNOR; PMID 34199813]
- UBA52+UBE2Q2 complex activates [this gene product] [SIGNOR; PMID 34199813]
- UBA52+UBE2R2 complex activates [this gene product] [SIGNOR; PMID 34199813]
- UBA52+UBE2S complex activates [this gene product] [SIGNOR; PMID 34199813]
- UBA52+UBE2T complex activates [this gene product] [SIGNOR; PMID 34199813]
- UBA52+UBE2U complex activates [this gene product] [SIGNOR; PMID 34199813]
- UBA52+UBE2V1 complex activates [this gene product] [SIGNOR; PMID 34199813]
- UBA52+UBE2V2 complex activates [this gene product] [SIGNOR; PMID 34199813]
- UBA52+UBE2W complex activates [this gene product] [SIGNOR; PMID 34199813]
- UBA52+UBE2Z complex activates [this gene product] [SIGNOR; PMID 34199813]
- UBB+UBE2A complex activates [this gene product] [SIGNOR; PMID 34199813]
- UBB+UBE2B complex activates [this gene product] [SIGNOR; PMID 34199813]
- UBB+UBE2C complex activates [this gene product] [SIGNOR; PMID 34199813]
- UBB+UBE2D1 complex activates [this gene product] [SIGNOR; PMID 34199813]
- UBB+UBE2D2 complex activates [this gene product] [SIGNOR; PMID 34199813]
- UBB+UBE2D3 complex activates [this gene product] [SIGNOR; PMID 34199813]
- UBB+UBE2D4 complex activates [this gene product] [SIGNOR; PMID 34199813]
- UBB+UBE2E1 complex activates [this gene product] [SIGNOR; PMID 34199813]
- UBB+UBE2E2 complex activates [this gene product] [SIGNOR; PMID 34199813]
- UBB+UBE2E3 complex activates [this gene product] [SIGNOR; PMID 34199813]
- UBB+UBE2G1 complex activates [this gene product] [SIGNOR; PMID 34199813]
- UBB+UBE2G2 complex activates [this gene product] [SIGNOR; PMID 34199813]
- UBB+UBE2H complex activates [this gene product] [SIGNOR; PMID 34199813]
- UBB+UBE2I complex activates [this gene product] [SIGNOR; PMID 34199813]
- UBB+UBE2J1 complex activates [this gene product] [SIGNOR; PMID 34199813]
- UBB+UBE2J2 complex activates [this gene product] [SIGNOR; PMID 34199813]
- UBB+UBE2K complex activates [this gene product] [SIGNOR; PMID 34199813]
- UBB+UBE2L3 complex activates [this gene product] [SIGNOR; PMID 34199813]
- UBB+UBE2L5 complex activates [this gene product] [SIGNOR; PMID 34199813]
- UBB+UBE2L6 complex activates [this gene product] [SIGNOR; PMID 34199813]
- UBB+UBE2M complex activates [this gene product] [SIGNOR; PMID 34199813]
- UBB+UBE2N complex activates [this gene product] [SIGNOR; PMID 34199813]
- UBB+UBE2NL complex activates [this gene product] [SIGNOR; PMID 34199813]
- UBB+UBE2Q1 complex activates [this gene product] [SIGNOR; PMID 34199813]
- UBB+UBE2Q2 complex activates [this gene product] [SIGNOR; PMID 34199813]
- UBB+UBE2R2 complex activates [this gene product] [SIGNOR; PMID 34199813]
- UBB+UBE2S complex activates [this gene product] [SIGNOR; PMID 34199813]
- UBB+UBE2T complex activates [this gene product] [SIGNOR; PMID 34199813]
- UBB+UBE2U complex activates [this gene product] [SIGNOR; PMID 34199813]
- UBB+UBE2V1 complex activates [this gene product] [SIGNOR; PMID 34199813]
- UBB+UBE2V2 complex activates [this gene product] [SIGNOR; PMID 34199813]
- UBB+UBE2W complex activates [this gene product] [SIGNOR; PMID 34199813]
- UBB+UBE2Z complex activates [this gene product] [SIGNOR; PMID 34199813]
- UBC+UBE2A complex activates [this gene product] [SIGNOR; PMID 34199813]
- UBC+UBE2B complex activates [this gene product] [SIGNOR; PMID 34199813]
- UBC+UBE2C complex activates [this gene product] [SIGNOR; PMID 34199813]
- UBC+UBE2D1 complex activates [this gene product] [SIGNOR; PMID 34199813]
- UBC+UBE2D2 complex activates [this gene product] [SIGNOR; PMID 34199813]
- UBC+UBE2D3 complex activates [this gene product] [SIGNOR; PMID 34199813]
- UBC+UBE2D4 complex activates [this gene product] [SIGNOR; PMID 34199813]
- UBC+UBE2E1 complex activates [this gene product] [SIGNOR; PMID 34199813]
- UBC+UBE2E2 complex activates [this gene product] [SIGNOR; PMID 34199813]
- UBC+UBE2E3 complex activates [this gene product] [SIGNOR; PMID 34199813]
- UBC+UBE2G1 complex activates [this gene product] [SIGNOR; PMID 34199813]
- UBC+UBE2G2 complex activates [this gene product] [SIGNOR; PMID 34199813]
- UBC+UBE2H complex activates [this gene product] [SIGNOR; PMID 34199813]
- UBC+UBE2I complex activates [this gene product] [SIGNOR; PMID 34199813]
- UBC+UBE2J1 complex activates [this gene product] [SIGNOR; PMID 34199813]
- UBC+UBE2J2 complex activates [this gene product] [SIGNOR; PMID 34199813]
- UBC+UBE2K complex activates [this gene product] [SIGNOR; PMID 34199813]
- UBC+UBE2L3 complex activates [this gene product] [SIGNOR; PMID 34199813]
- UBC+UBE2L5 complex activates [this gene product] [SIGNOR; PMID 34199813]
- UBC+UBE2L6 complex activates [this gene product] [SIGNOR; PMID 34199813]
- UBC+UBE2M complex activates [this gene product] [SIGNOR; PMID 34199813]
- UBC+UBE2N complex activates [this gene product] [SIGNOR; PMID 34199813]
- UBC+UBE2NL complex activates [this gene product] [SIGNOR; PMID 34199813]
- UBC+UBE2Q1 complex activates [this gene product] [SIGNOR; PMID 34199813]
- UBC+UBE2Q2 complex activates [this gene product] [SIGNOR; PMID 34199813]
- UBC+UBE2R2 complex activates [this gene product] [SIGNOR; PMID 34199813]
- UBC+UBE2S complex activates [this gene product] [SIGNOR; PMID 34199813]
- UBC+UBE2T complex activates [this gene product] [SIGNOR; PMID 34199813]
- UBC+UBE2U complex activates [this gene product] [SIGNOR; PMID 34199813]
- UBC+UBE2V1 complex activates [this gene product] [SIGNOR; PMID 34199813]
- UBC+UBE2V2 complex activates [this gene product] [SIGNOR; PMID 34199813]
- UBC+UBE2W complex activates [this gene product] [SIGNOR; PMID 34199813]
- UBC+UBE2Z complex activates [this gene product] [SIGNOR; PMID 34199813]
- FOXP3 (Forkhead box protein P3) regulates transcription of [this gene product] [HTRIdb; PMID 20554955]
- Binding partners, no direction known: SOD1 [BioGRID, HINT, HPRD; PMID 17666395, 12145308]; UBE2L3 [BioGRID, HINT, HPRD; PMID 11237715, 12145308, 12750386, 29643511]; VCP [BioGRID, HPRD; PMID 16513638, 15456787]

Intercellular roles and location: intracellular, transmembrane

Target: RNF19A
Identifier: Q9NV58
Protein name: E3 ubiquitin-protein ligase RNF19A